Pathway figure: How arecoline affects glycolysis and the signaling pathway of anoikis in HA22T/VGH cells
Paper: Arecoline Increases Glycolysis and Modulates pH Regulator Expression in HA22T/VGH Hepatoma Cells, Leading to Increase of Intracellular Ca2+, Reactive Oxygen Species, and Anoikis. Hsiao-Ling Cheng, et al. J Cancer. 2017;8(16):3173-3182. PMC5665033, F8
Candidate Homo sapiens genes, from OCR of the figure and alias matching: HK1, HK2, RHOA

Caption: Schematic diagram of how arecoline affects glycolysis and the signaling pathway of anoikis in HA22T/VGH cells. Arecoline induces glycolytic gene expression (Glut3, HK1, HK2, and PK), which in turn increases the production of lactate and ATP. Arecoline also enhanced the ROS generation. However, the intracellular pH (pHi) is not changed and the extracellular pH (pHe) is declined. The pH-regulating protein NHE1 expression is unchanged and NCX is up-regulated. This suggests that intracellular H+ is exported via NHE1 and NCX and intracellular Ca2+ is increased during this ion exchange process. The increase in [Ca2+]i and respiratory chain of mitochondria leads to generate more ROS and cause mitochondrial dysfunction. These results demonstrate that arecoline enhances aerobic glycolysis in HA22T/VGH cells and modulates the mRNA expression of pH regulators, resulting in an elevated [Ca2+]i, ROS generation, and subsequent cell detachment. Red : increased (shown in this study); Red : decreased (shown in this study); Red =: not changed (shown in this study); Blue : enhanced (shown in a previous studies) (see Cheng et al., 2010) .
